MNXR206904: reaction in the MetaNetX namespace

Reaction: Sm (D18:1/17:0), Sphingomyelin (MNXM1560750) [side 1] = Sm (D18:1/17:0), Sphingomyelin (MNXM1560750) [side 2]
Mass and charge balanced. Transport between compartments.
Compounds:
- Sm (D18:1/17:0), Sphingomyelin (MNXM1560750; vmhM:sphmyln18117_hs), C40H82N2O6P, charge 1, SMILES CCCCCCCCCCCCCC=CC(O)C(COP(=O)(O)OCC[N+](C)(C)C)N=C(O)CCCCCCCCCCCCCCCC

The same reaction in each source database:
- VMH SPHMYLN18117_hs_SECt: Sm (D18:1/17:0), Sphingomyelin [cytosol] => Sm (D18:1/17:0), Sphingomyelin [extracellular]
- VMH SPHMYLN18117_hs_t1: Sm (D18:1/17:0), Sphingomyelin [extracellular] => Sm (D18:1/17:0), Sphingomyelin [cytosol]
